Data on one enzyme class from the literature (BRENDA) (part 3 of 3)
Reaction: sedoheptulose 1,7-bisphosphate + H2O = sedoheptulose 7-phosphate + phosphate

Crystal structure:
- hanging drop vapor diffusion method, using 100 mM HEPES, pH 7.5, 1.6 M ammonium sulfate, 7-9% (v/v) glycerol; Synechocystis sp. [Feng 2014]
- purified enzyme with bound sedoheptulose-7-phosphate in the absence of AMP, hanging drop vapour diffusion method, mixing of 0.001 ml of 15 mg/ml protein in 50 mM Tris-HCl pH 7.9, 50 mM NaCl, 1 mM Mg-sedoheptulose-7-phosphate, and 0.2 M MgCl2, with 0.001 ml of reservoir solution containing 0.06 M Na HEPES pH 7.5, 0.12 M MgCl2, and 27% v/v PEG 400, and equilibration over 0.1 ml of reservoir solution, X-ray diffraction structure determination and analysis at 2.34 A resolution; Thermosynechococcus vestitus [Cotton 2015]
- structure with sedoheptulose-7-phosphate bound and in the absence of AMP, space group I4122. In the absence of AMP, the AMP-binding region is disordered; Thermosynechococcus vestitus [Cotton 2015]

Cloning:
- expressed in Corynebacterium glutamicum and Escherichia coli BL21(DE3) cells; Bacillus methanolicus [Stolzenberger 2013]
- expressed in Dunaliella bardawil strain ATCC 30861; Chlamydomonas reinhardtii [Fang 2012]
- expressed in Escherichia coli BL21(DE3) cells; Synechocystis sp. [Tu 2013, Feng 2014, Sun 2014, Sun 2012]
- expressed in Nicotiana tabacum; Synechococcus sp. [Miyagawa 2001]
- expressed in Nicotiana tabacum chloroplasts; Synechococcus sp. [Yabuta 2008]
- expressed in Oryza sativa japonica, cultivar zhonghua11; Oryza sativa [Feng 2007a]
- expressed in Oryza sativa plants zhonghua11; Oryza sativa [Feng 2007b]
- expression in Escherichia coli; Triticum aestivum, Thermosynechococcus vestitus, Chlamydomonas reinhardtii [Dunford 1998b, Cotton 2015, Vira 2016]
- expression in Nicotiana tabacum chloroplasts; Chlamydomonas sp. W80, Arabidopsis thaliana [Tamoi 2006, Lefebvre 2005]
- expression in Triticum aestivum and Arabidopsis thaliana: SBPase mRNA in Arabidopsis and Triticum is regulated in a light-dependent manner and is also influenced by the developmental stage of the leaf; Arabidopsis thaliana [Willingham 1994]
- fructose -1,6-/sedoheptulose-1,7-bisphosphatase, one enzyme with dual activity; Cupriavidus necator [Yoo 1995]
- functional overexpression as soluble His-tagged enzyme in Escherichia coli; Chlamydomonas sp. W80 [Tamoi 2005]
- gene CsSBP, DNA and amino acid sequence determination and analysis, sequence comparisons; Cucumis sativus [Wang 2011]
- gene sequence reveals homology with fructose 1,6-bisphosphatases; Triticum aestivum [Raines 1992]
- gene SYNPCC7002_A1301, recombinant overexpression in Synechocystis sp. PCC 7002 cells; Synechococcus sp. PCC 7002 [De Porcellinis 2018]
- gene tll1276, recombinant expression in Escherichia coli strain KRX; Thermosynechococcus vestitus [Cotton 2015]
- overexpression in Nicotiana tabacum from a construct containing the CaMV 35S promoter and the nopaline synthase termination sequence; Arabidopsis thaliana [Rosenthal 2011]

Purification:
- Ni2+-NTA resin column chromatography; Synechocystis sp. [Feng 2014, Sun 2012]
- partial; Triticum aestivum [Woodrow 1982b]
- recombinant enzyme from Escherichia coli strain KRX; Thermosynechococcus vestitus [Cotton 2015]
- recombinant His-tagged enzyme from Escherichia coli in one step by nickel affinity chelating chromatography; Chlamydomonas sp. W80 [Tamoi 2005]
- recombinant protein; Chlamydomonas reinhardtii [Vira 2016]

Application:
- biotechnology (antisense transgenic plants, in mature, fully expanded leaves, enzyme activity is closely related with photosynthetic capacity, in youngest leaves, photosynthetic rates are close to or higher than those of wild type plants, decreased enzymic activity also leads to reduction in carbohydrate levels, particularly in starch); Nicotiana tabacum [Olcer 2001]
- biotechnology (bifunctional fructose-1,6/seduheptulose-1,7-bisphosphatase expressed in Nicotiana tabacum, plants show enhanced photosynthetic efficiency and growth characteristics as well as higher photosynthetic CO2 fixation and more final dry matter); Synechococcus sp. [Miyagawa 2001]

Enzyme: EC 3.1.3.37: sedoheptulose-bisphosphatase.
Names used:
- cf. EC 3.1.3.11; Thermosynechococcus vestitus [Cotton 2015]
- At3g55800; Arabidopsis thaliana [Simkin 2017]
- BiBPase; Synechococcus sp. PCC 7002, Synechococcus sp. [De Porcellinis 2018]
- bifunctional fructose-1,6-bisphosphatase/sedoheptulose-1,7-bisphosphatase; Synechococcus sp. PCC 7002 [De Porcellinis 2018]
- dual-function fructose-1,6/sedoheptulose-1,7-bisphosphatase; Thermosynechococcus vestitus [Cotton 2015]
- FBP/SBPase; Synechocystis sp., Thermosynechococcus vestitus [Feng 2014, Sun 2014, Sun 2012, Cotton 2015]
- FBP/SBPase (bifunctional enzyme); Synechocystis sp. [Tu 2013]
- FBPase/SBPase; Synechocystis sp. [Yan 2008]
- fructose -1,6-/sedoheptulose-1,7-bisphosphatase; Cupriavidus necator [Yoo 1995]
- fructose-1,6-/sedoheptulose-1,7-bisphoshatase (bifunctional enzyme); Synechocystis sp. [Tu 2013]
- fructose-1,6-/sedoheptulose-1,7-bisphosphatase; Synechocystis sp. [Sun 2014, Sun 2012]
- fructose-1,6-biphosphatase/sedoheptulose-1,7-biphosphatase (bifunctional enzyme, F-I); Synechocystis sp. [Yan 2008]
- fructose-1,6/sedoheptulose-1,7-bisphosphatase; Synechocystis sp. [Feng 2014]
- GlpXp (bifunctional enzyme with sedoheptulose 1,7-bisphosphatase and fructose 1,6-bisphosphatase activities); Bacillus methanolicus [Stolzenberger 2013]
- ore (cf. EC 3.1.3.11); Synechococcus sp. PCC 7002 [De Porcellinis 2018]
- Os04g0234600; Oryza sativa Japonica Group [Suzuki 2018]
- SBPase; Arabidopsis thaliana, Chlamydomonas sp. W80, Nicotiana tabacum, Oryza sativa, Synechococcus sp., Phaeodactylum tricornutum, Thalassiosira pseudonana, Cucumis sativus, Bacillus methanolicus, Chlamydomonas reinhardtii [Tamoi 2005, Tamoi 2006, Lefebvre 2005, Feng 2007a, Lawson 2006, Feng 2007b, Yabuta 2008, Gruber 2009, Lawson 2008, Rosenthal 2011, Wang 2011, Stolzenberger 2013, Fang 2012]
- SBPase3; Solanum lycopersicum [Ding 2018]
- SebP1; Chlamydomonas reinhardtii [Vira 2016]
- sedoheptulose 1,7-bisphosphatase; Bacillus methanolicus [Stolzenberger 2013]
- sedoheptulose bisphosphatase; Pisum sativum [Anderson 2008]
- sedoheptulose-1,7-bisphosphatase; Arabidopsis thaliana, Chlamydomonas sp. W80, Nicotiana tabacum, Oryza sativa, Synechococcus sp., Phaeodactylum tricornutum, Thalassiosira pseudonana, Spinacia oleracea, Morus alba, Cucumis sativus, Chlamydomonas reinhardtii [Tamoi 2005, Tamoi 2006, Lefebvre 2005, Feng 2007a, Lawson 2006, Feng 2007b, Yabuta 2008, Gruber 2009, Lawson 2008, Mano 2009, Ji 2009, Wang 2011, Fang 2012]
- sedoheptulose-1-7 bisphosphatase; Arabidopsis thaliana [Rosenthal 2011]
- seduheptulose bisphosphatase; Pisum sativum [Anderson 2005]
- SYNPCC7002_A1301; Synechococcus sp. PCC 7002, Synechococcus sp. [De Porcellinis 2018]
- tll1276; Thermosynechococcus vestitus [Cotton 2015]

References:
[Woodrow 1982b] Woodrow, I.E.; Walker, D.A. Activation of wheat chloroplast sedoheptulose bisphosphatase: a continuous spectrophotometric assay (1982), Arch. Biochem. Biophys., 216, 416-422.
[Willingham 1994] Willingham, N.M.; Lloyd, J.C.; Raines, C.A. Molecular cloning of the Arabidopsis thaliana sedoheptulose-1,7-bisphosphatase gene and expression studies in wheat and Arabidopsis thaliana (1994), Plant Mol. Biol., 26, 1191-1200.
[Raines 1992] Raines, C.A.; Lloyd, J.C.; Willingham, N.M.; Potts, S.; Dyer, T.A. cDNA and gene sequences of wheat chloroplast sedoheptulose-1,7-bisphosphatase reveal homology with fructose-1,6-bisphosphatases (1992), Eur. J. Biochem., 205, 1053-1059.
[Dunford 1998b] Dunford, R.P.; Catley, M.A.; Raines, C.A.; Lloyd, J.C.; Dyer, T.A. Purification of active chloroplast sedoheptulose-1,7-bisphosphatase expressed in Escherichia coli (1998), Protein Expr. Purif., 14, 139-145.
[Yoo 1995] Yoo, J.G.; Bowien, B. Analysis of the cbbF genes from Alcaligenes eutrophus that encodes fructose-1,6-/sedoheptulose-1,7-bisphosphatase (1995), Curr. Microbiol., 31, 55-61.
[Miyagawa 2001] Miyagawa, Y.; Tamoi, M.; Shigeoka, S. Overexpression of a cyanobacterial fructose-1,6-/sedoheptulose-1,7-bisphosphatase in tobacco enhances photosynthesis and growth (2001), Nat. Biotechnol., 19, 965-969.
[Olcer 2001] Olcer, H.; Lloyd, J.C.; Raines, C.A. Photosynthetic capacity is differentially affected by reductions in sedoheptulose-1,7-bisphosphatase activity during leaf development in transgenic tobacco plants (2001), Plant Physiol., 125, 982-989.
[Anderson 2005] Anderson, L.E.; Gatla, N.; Carol, A.A. Enzyme co-localization in pea leaf chloroplasts: glyceraldehyde-3-P dehydrogenase, triose-P isomerase, aldolase and sedoheptulose bisphosphatase (2005), Photosynth. Res., 83, 317-328.
[Tamoi 2005] Tamoi, M.; Nagaoka, M.; Shigeoka, S. Immunological properties of sedoheptulose-1,7-bisphosphatase from Chlamydomonas sp. W80 (2005), Biosci. Biotechnol. Biochem., 69, 848-851.
[Tamoi 2006] Tamoi, M.; Nagaoka, M.; Miyagawa, Y.; Shigeoka, S. Contribution of fructose-1,6-bisphosphatase and sedoheptulose-1,7-bisphosphatase to the photosynthetic rate and carbon flow in the calvin cycle in transgenic plants (2006), Plant Cell Physiol., 47, 380-390.
[Lefebvre 2005] Lefebvre, S.; Lawson, T.; Zakhleniuk, O.V.; Lloyd, J.C.; Raines, C.A.; Fryer, M. Increased sedoheptulose-1,7-bisphosphatase activity in transgenic tobacco plants stimulates photosynthesis and growth from an early stage in development (2005), Plant Physiol., 138, 451-460.
[Feng 2007a] Feng, L.; Han, Y.; Liu, G.; An, B.; Yang, J.; Yang, G.; Li, Y.; Zhu, Y. Overexpression of sedoheptulose-1,7-bisphosphatase enhances photosynthesis and growth under salt stress in transgenic rice plants (2007), Funct. Plant Biol., 34, 822-834.
[Lawson 2006] Lawson, T.; Bryant, B.; Lefebvre, S.; Lloyd, J.C.; Raines, C.A. Decreased SBPase activity alters growth and development in transgenic tobacco plants (2006), Plant Cell Environ., 29, 48-58.
[Feng 2007b] Feng, L.; Wang, K.; Li, Y.; Tan, Y.; Kong, J.; Li, H.; Li, Y.; Zhu, Y. Overexpression of SBPase enhances photosynthesis against high temperature stress in transgenic rice plants (2007), Plant Cell Rep., 26, 1635-1646.
[Anderson 2008] Anderson, L.E.; Fadowole, D.; Reyes, B.A.; Carol, A.A. Distribution of thioredoxins f and m with respect to seven light-activated enzymes and three redox-insensitive proteins in pea leaf chloroplasts (2008), Plant Sci., 174, 432-445.
[Yabuta 2008] Yabuta, Y.; Tamoi, M.; Yamamoto, K.; Tomizawa, K.; Yokota, A.; Shigeoka, S. Molecular design of photosynthesis-elevated chloroplasts for mass accumulation of a foreign protein (2008), Plant Cell Physiol., 49, 375-385.
[Yan 2008] Yan, C.; Xu, X. Bifunctional enzyme FBPase/SBPase is essential for photoautotrophic growth in cyanobacterium Synechocystis sp. PCC 6803 (2008), Prog. Nat. Sci., 18, 149-153.
[Gruber 2009] Gruber, A.; Weber, T.; Bartulos, C.R.; Vugrinec, S.; Kroth, P.G. Intracellular distribution of the reductive and oxidative pentose phosphate pathways in two diatoms (2009), J. Basic Microbiol., 49, 58-72.
[Lawson 2008] Lawson, T.; Lefebvre, S.; Baker, N.R.; Morison, J.I.; Raines, C.A. Reductions in mesophyll and guard cell photosynthesis impact on the control of stomatal responses to light and CO2 (2008), J. Exp. Bot., 59, 3609-3619.
[Mano 2009] Mano, J.; Miyatake, F.; Hiraoka, E.; Tamoi, M. Evaluation of the toxicity of stress-related aldehydes to photosynthesis in chloroplasts (2009), Planta, 230, 639-648.
[Ji 2009] Ji, X.; Gai, Y.; Zheng, C.; Mu, Z. Comparative proteomic analysis provides new insights into mulberry dwarf responses in mulberry (Morus alba L.) (2009), Proteomics, 9, 5328-5339.
[Rosenthal 2011] Rosenthal, D.M.; Locke, A.M.; Khozaei, M.; Raines, C.A.; Long, S.P.; Ort, D.R. Over-expressing the C3 photosynthesis cycle enzyme Sedoheptulose-1-7 bisphosphatase improves photosynthetic carbon gain and yield under fully open air CO2 fumigation (FACE) (2011), BMC Plant Biol., 11, 123.
[Wang 2011] Wang, M.; Bi, H.; Liu, P.; Ai, X. Molecular cloning and expression analysis of the gene encoding sedoheptulose-1,7-bisphosphatase from Cucumis sativus (2011), Sci. Hortic., 129, 414-420.
[Tu 2013] Tu, Q.D.; Li, D.; Sun, Y.; Han, X.Y.; Yi, F.; Sha, Y.; Ren, Y.L.; Ding, M.W.; Feng, L.L.; Wan, J. Design and syntheses of novel N-((4-oxo-4H-chromen-3-yl)methylene)benzohydrazide as inhibitors of cyanobacterial fructose-1,6-/sedoheptulose-1,7-bisphosphatase (2013), Bioorg. Med. Chem., 21, 2826-2831.
[Feng 2014] Feng, L.; Sun, Y.; Deng, H.; Li, D.; Wan, J.; Wang, X.; Wang, W.; Liao, X.; Ren, Y.; Hu, X. Structural and biochemical characterization of fructose-1,6/sedoheptulose-1,7-bisphosphatase from the cyanobacterium Synechocystis strain 6803 (2014), FEBS J., 281, 916-926.
[Stolzenberger 2013] Stolzenberger, J.; Lindner, S.N.; Persicke, M.; Brautaset, T.; Wendisch, V.F. Characterization of fructose 1,6-bisphosphatase and sedoheptulose 1,7-bisphosphatase from the facultative ribulose monophosphate cycle methylotroph Bacillus methanolicus (2013), J. Bacteriol., 195, 5112-5122.
[Sun 2014] Sun, Y.; Zhang, R.; Li, D.; Feng, L.; Wu, D.; Feng, L.; Huang, P.; Ren, Y.; Feng, J.; Xiao, S.; Wan, J. Pharmacophore-based virtual screening and experimental validation of novel inhibitors against cyanobacterial fructose-1,6-/sedoheptulose-1,7-bisphosphatase (2014), J. Chem. Inf. Model., 54, 894-901.
[Fang 2012] Fang, L.; Lin, H.X.; Low, C.S.; Wu, M.H.; Chow, Y.; Lee, Y.K. Expression of the Chlamydomonas reinhardtii sedoheptulose-1,7-bisphosphatase in Dunaliella bardawil leads to enhanced photosynthesis and increased glycerol production (2012), Plant Biotechnol. J., 10, 1129-1135.
[Sun 2012] Sun, Y.; Liao, X.; Li, D.; Feng, L.; Li, J.; Wang, X.; Jin, J.; Yi, F.; Zhou, L.; Wan, J. Study on the interaction between cyanobacteria FBP/SBPase and metal ions (2012), Spectrochim. Acta A. Mol. Biomol. Spectrosc., 89, 337-344.
[Cotton 2015] Cotton, C.; Kabasakal, B.; Miah, N.; Murray, J. Structure of the dual-function fructose-1,6/sedoheptulose-1,7-bisphosphatase from Thermosynechococcus elongatus bound with sedoheptulose-7-phosphate (2015), Acta Crystallogr. Sect. F, 71, 1341-1345 .
[Ding 2018] Ding, F.; Wang, M.; Zhang, S. Sedoheptulose-1,7-bisphosphatase is involved in methyl jasmonate- and dark-induced leaf senescence in tomato plants (2018), Int. J. Mol. Sci., 19, 3673 .
[De Porcellinis 2018] De Porcellinis, A.J.; Noergaard, H.; Brey, L.M.F.; Erstad, S.M.; Jones, P.R.; Heazlewood, J.L.; Sakuragi, Y. Overexpression of bifunctional fructose-1,6-bisphosphatase/sedoheptulose-1,7-bisphosphatase leads to enhanced photosynthesis and global reprogramming of carbon metabolism in Synechococcus sp. PCC 7002 (2018), Metab. Eng., 47, 170-183 .
[Simkin 2017] Simkin, A.J.; Lopez-Calcagno, P.E.; Davey, P.A.; Headland, L.R.; Lawson, T.; Timm, S.; Bauwe, H.; Raines, C.A. Simultaneous stimulation of sedoheptulose 1,7-bisphosphatase, fructose 1,6-bisphophate aldolase and the photorespiratory glycine decarboxylase-H protein increases CO2 assimilation, vegetative biomass and seed yield in Arabidopsis (2017), Plant Biotechnol. J., 15, 805-816 .
[Vira 2016] Vira, C.; Prakash, G.; Rathod, J.P.; Lali, A.M. Cloning, expression, and purification of Chlamydomonas reinhardtii CC-503 sedoheptulose 1,7-bisphosphatase in Escherichia coli (2016), Prep. Biochem. Biotechnol., 46, 810-814 .
[Suzuki 2018] Suzuki, Y.; Wada, S.; Kondo, E.; Yamori, W.; Makino, A. Effects of co-overproduction of sedoheptulose-1,7-bisphosphatase and Rubisco on photosynthesis in rice (2018), Soil Sci. Plant Nutr., 65, 36-40 .